Regulon: HSFA9 regulon
Species: Arabidopsis thaliana
Database: ATRM (Arabidopsis Transcriptional Regulatory Map)
Regulator gene: AT5G54070, heat shock transcription factor A9

Activated targets (1):
- HSP101 (AT1G74310), heat shock protein 101: PMID 17220197
